Pathway figure: Glutamate and GABA metabolism
Paper: Astrocyte metabolism and signaling pathways in the CNS. Yong-mei Zhang, et al. Front Neurosci. 2023;17(NA):1217451. PMC10507181, F3
Automatic matches of the figure's words to Homo sapiens gene names (unchecked): ABAT, SLC6A1, CALR, TRIM21, ALDH5A1, GNAS, GNAL, GLUD1, UGDH, H6PD, CRYL1, ATP8A2, PRDX1, PAG1

Caption: Glutamate and GABA metabolism. (A) Astrocytes regulate glutamate in the brain through glutamate transporters (GLTs). After being transported in astrocytes, glutamate undergoes the glutamine synthase pathway to produce glutamine or the TCA cycle to generate ATP. (B) The glutamate synthesis pathway in neurons. Glutamine in neurons is transported from astrocytes and is deaminized to generate glutamate by glutaminase. (C) GABA synthesis in neurons. Glutamine in neurons for GABA synthesis is transported from astrocytes or synthesized from glutamate, which is released from the excitatory synapse. Glutamine is then converted to GABA through phosphate-activated glutaminase (PAG). GS, glutamine synthetase; GDH, glutamate dehydrogenase; GABAT, GABA transaminase; GAT1, GABA transporter 1; SSA, succinyl semialdehyde; SSADH, semialdehyde dehydrogenase.
